Regulatory network of C2H2-ZFPs in floral organ development
Cys2/His2 Zinc-Finger Proteins in Transcriptional Regulation of Flower Development. Tianqi Lyu, et al. Int J Mol Sci. 2018 Sep;19(9):2589. PMC6164605, F3

Regulatory network of C2H2-ZFPs in floral organ development. In the ABCE model of flower development, A class genes specify sepals in whorl 1; A and B class genes specify petals in whorl 2; B and C class genes specify stamens in whorl 3; C class genes define carpels in whorl 4. E class genes are active in all four whorls. SUP and KNU directly or indirectly repress WUS and terminate the FM activity. SUP can repress the expression of B function genes, AP3 and PI. SUP can repress YUC1/2 and participate in floral organ development by affecting auxin signaling, whereas SUP may regulate CK signaling. KNU is directly activated by the C class gene AG. AG may repress JAG, whereas JAG further inhibits PTL, HAN, KRP2, and KRP4. Thus, JAG is a direct regulator of the cell cycle during floral organ tissue growth. RBE is involved in the MIR164–CUC regulation pathway. UFO acts on the upstream of RBE. RBE can also repress TCP4 and TCP5.

Possible Homo sapiens genes, matched automatically to the figure's text: JUNB, JUN, JUND, HERPUD1, FOSB, FOS, FOSL2, AXL, DNAJC22, FOSL1
